Category: stereocilium
Organism: Homo sapiens
Source: Ramilowski location, location

Members (14):
1. EPS8, ESPN, FSCN2, GRXCR1, KPTN, LOXHD1, MPP1, MYO15A, SLC4A7, STRC, TPRN, TSPEAR, TWF2, WHRN